Organism: Streptococcus pyogenes serotype M3 (strain ATCC BAA-595 / MGAS315)

Sub-pathway: D-fructose 6-phosphate from N-acetylneuraminate
Step 3 of 5: N-acetylmannosamine-6-phosphate 2-epimerase, gene nanE (SpyM3_0179), UniProt P0DC68, EC 5.1.3.9
  an N-acyl-D-mannosamine 6-phosphate => an N-acyl-D-glucosamine 6-phosphate [RHEA:23932]
  aldehydo-N-acetyl-D-mannosamine 6-phosphate => N-acetyl-D-glucosamine 6-phosphate [RHEA:25257]
  Function: Epimerase involved in the degradation of sialic acid. Converts N-acetylmannosamine-6-phosphate (ManNAc-6-P) to N-acetylglucosamine-6-phosphate (GlcNAc-6-P).
  Evidence for the pathway: by sequence model
Step 5 of 5: Glucosamine-6-phosphate deaminase, gene nagB (SpyM3_1065), UniProt P0DC66, EC 3.5.99.6
  alpha-D-glucosamine 6-phosphate + H2O = beta-D-fructose 6-phosphate + NH4(+) [RHEA:12172]
  Evidence for the pathway: by sequence model

Pathway: N-acetylneuraminate degradation (amino-sugar metabolism) in Streptococcus pyogenes serotype M3 (strain ATCC BAA-595 / MGAS315).
